NKTR: innate immunity interactions
Curated in InnateDB. Organism: Homo sapiens.

- ZNF707 interacts with NKTR (physical association). anti tag coimmunoprecipitation, epithelial cell, embryonic kidney cell line, PMID 26186194
- ZRSR2 interacts with NKTR (physical association). anti tag coimmunoprecipitation, epithelial cell, embryonic kidney cell line, PMID 26186194